Possible Mus musculus genes, matched automatically to the figure's text: Dlat, Tme, Acly, lt, 1T, It, Acc, fa

Caption: SF-induced alteration of common metabolic pathway in liver of 24 h rats. ↑ Indicates up-regulation of gene expression. ↓ Indicates down-regulation of gene expression. G, glucose; PEP, phosphoenolpyruvate; PKLR, pyruvate kinase; P, pyruvate; DLAT, E2 component of the pyruvate dehydrogenase complex; PDH, pyruvate dehydrogenase; AcCoA, acetyl-CoA; C, citrate; IC, isocitrate; αKG, α-ketoglutarate; M, malate; MDH, malate dehydrogenase; OA, oxaloacetate; ME, malic enzyme, PEPCK, phosphoenolpyruvate carboxykinase; ACLY, ATP citrate lyase; FASN, fatty acid synthase; ELOVL, elongation of long chain fatty acid protein; MaCoA, Malonyl-CoA; FA, fatty acid; FACoA, fatty acyl-CoA, CPT, carnitinepalmitoyltransferase; AcCarnitine; acylcarnitine; ECH, enoyl CoA hydratase; GSH, glutathione.
Paper: Sulforaphane, a cancer chemopreventive agent, induces pathways associated with membrane biosynthesis in response to tissue damage by aflatoxin B1. Nirachara Techapiesancharoenkij, et al. Toxicol Appl Pharmacol. ;282(1):52-60. PMC4326022, F8
Pathway figure: SF-induced alteration of common metabolic pathway in liver of 24 h rats
